Curated chemical-gene interactions, Comparative Toxicogenomics Database
Organism: organism not stated

The compound results in decreased activity of protein:
- DDC (PMID 1101099)

Compound: Carbidopa (MeSH D002230)
